Regulated operon: yqkF
Organism: Bacillus subtilis 168
Source: DBTBS 4.1

Genes
Genes Synonyms Direction Genome position Function COG ID
yqkF
+ 2459326..2460246 COG0667C

Operon evidence: Northern blotting; upstream and downstream gene are on the opposite strand
Reference: BSORF

Promoters

No Data

Terminator

Terminator sequence Absolute position Position from stop codon Free energy [kcal/mol] Downstream of
AAAAACCAGCACCTGTACGGGTGCTGGTTTATTTATATTGAT
     >>>>>>>>>    <<<<<<<<<
2460255..2460276
9..30
-18.8
yqkF
